Isoniazid (part 1 of 2)
Homo sapiens, Comparative Toxicogenomics Database, MeSH D007538

Isoniazid results in increased expression of protein:
- ACAA2, ACADS, ACADVL, ACO1, ACP1, ACSF3, ACSL1, ACSL3, ACSL5, ACSS1, AKR1A1, AKR1C2, AKR1C3, ALDH1B1, ALDH7A1, ALDH9A1, ATP5F1A, ATP5F1B, ATP5F1C, ATP5MF, ATP5MG, ATP5PB, ATP5PD, ATP5PF, ATP5PO, MT-ATP6, ATP6AP1, ATP6V0A1, ATP6V0D1, ATP6V1A, ATP6V1B2, ATP6V1D, ATP6V1E1, ATP6V1F, ATP6V1G1, ATP6V1H, BAG2, BCAP31, BHMT, CALR, CANX, CAPN2, CBR1, CKAP4, CP, CPT1A, CPT2, CS, MT-CYB, DERL1, DLAT, DLD, DLST, DMAC2L, DNAJB11, DNAJC10, DNAJC3, ECHS1, ELOVL1, ENOPH1, EPHX1, EPHX2, ERLEC1, ERO1A, ERP29, G6PD, GANAB, GCLC, GGT7, GLO1, GOT1, GOT2, GPX1, GRB2, GRHPR, GSR, GSTK1, GSTM3, GSTO1, HACD3, HADH, HADHA, HADHB, HSD17B12, HSD17B4, HSP90B1, HSPA1B, HSPA4L, HSPH1, HYOU1, IDH2, IDH3A, IDH3G, ITPR3, LAP3, LMAN1, LMAN2, LPCAT3, LRPAP1, MAPK9, MDH1, MDH2, MECR, MGST1, MGST2, MOGS, MTAP, MYO1D, NDUFAB1, NQO1, NRAS, OGDH, P4HB, PC, PDHA1, PDHB, PDIA3, PDIA4, PDIA6, PGRMC1, PKM, PLD1, PLOD3, PPIB, PPP5C, PPT1, PRKCSH, PSMG2, PTPN1, PTPN11, RAB14, RPN1, RRM2B, RUVBL1, SAR1A, SCP2, SDF2, SEL1L, SLC11A2, SLC25A4, SLC25A5, SMS, SOD2, SRC, SSR4, STIP1, STT3A, STT3B, SUCLA2, SUCLG1 (PMID 40015660)
- SUCLG2, SYVN1, TFRC, TMEM258, TST, TXNDC12, TXNDC5, UBA1, UBQLN1, UGGT1, UGGT2, UGT1A1, UQCRH, VCP, VDAC1, VDAC2, VDAC3, VTN, WFS1 (PMID 40015660)
- BAX, GPT (PMID 31332904)
- ALAS1 (PMID 30517741)
- CYP2E1 (PMID 8074729)
- NCR3LG1 (PMID 32060585)

Isoniazid results in decreased expression of protein:
- ACAA1, ACACA, ACADM, ACADSB, ACAT2, ACLY, ACOX1, ACSL4, ADH4, ADH5, ADH6, ADI1, AHCY, AKR1C4, ALDH2, ANPEP, APOB, ARL6IP1, BAX, CAT, CCDC47, MT-CO2, COX4I1P1, COX5B, COX6B1, COX7A2, COX7C, COXFA4, CTH, CYCS, DNAJA1, DNAJC9, DNMT1, EHHADH, ELOVL2, FASN, FBXO2, FTCD, GSS, GSTA1, HM13, HMOX1, HSP90AA1, HSP90AB1, HSPA5, HSPA8, HSPBP1, LANCL1, LDHA, MAN1A1, MAP2K2, MAP2K7, MAPK3, MAT1A, MAT2A, MAT2B, MRI1, MT-ND3, NDUFA12, NDUFA13, NDUFA2, NDUFA5, NDUFA9, NDUFB1, NDUFB3, NDUFB7, NDUFB9, NDUFS1, NDUFS2, NDUFS3, NDUFS4, NDUFS5, NDUFS6, NDUFS7, NDUFS8, NDUFV1, NDUFV2, NPLOC4, OPLAH, PCBP1, PCBP2, PCK2, PHGDH, PKLR, PLOD1, PPA1, PRDX6, PSAT1, PSMG1, PTGES3, RAD23B, RPL10, RPL18, RPL27, RPL4, RPL6, RPS21, RPS23, RPS26, RPS28, RPS29, RRBP1, RRM1, RRM2, SCD, SDHA, SDHB, SDHC, SEC24B, SEC31A, SEC61G, SEC63, SIL1, SKP1, SLC25A6, SLC39A14, SLC3A2, SRM, SRPRA, STAU1, STEAP3, TF, TRAM1, UBXN1, UQCRFS1 (PMID 40015660)
- COX4I1, NRF1, PPARGC1A, SIRT1 (PMID 28556920)
- BCL2 (PMID 20433247)
- FECH (PMID 30517741)

Isoniazid results in decreased expression of mRNA:
- ACADS, ACADVL, ACO1, ACSL1, AKR1C2, ATF4, ATP5F1A, ATP6V1A, ATP6V1B2, ATP6V1H, CALR, CANX, COXFA4, CPT2, DLD, GPX1, GSTK1, HADHA, HADHB, IDH3G, NDUFA12, NDUFA2, NDUFB7, NDUFS1, NDUFS4, NDUFS5, NDUFS7, NDUFS8, NDUFV1, PDIA4, SDHB, SLC25A13 (PMID 40015660)
- AFP, DDIT3, GCLM, SFN, SLC7A5, SPP1 (PMID 30008028)
- ACE2 (PMID 32808185)
- PPARG (PMID 24128855)

Isoniazid results in increased expression of mRNA:
- ATP5MG, ATP6V0A1, BAX, MT-CO2, DMAC2L, ERO1A, GCLC, GSR, HMOX1, HYOU1, IDH3A, MT-ND3, NFE2L2, OGDH, PDIA3, SDHA, SDHC, SLC25A24, SLC7A11 (PMID 40015660)
- APP, ATP1B1, BBOX1, CLDN2, MUC1, TRIB3 (PMID 30008028)
- IL1A, IL1B, IL24, PID1, PTGS2, SLPI (PMID 32816093)
- AKR1B10, NQO1, SRXN1, TXNRD1 (PMID 28444390)
- DEPP1, INHBE, NUPR1 (PMID 17175557)
- NCR3LG1 (PMID 32060585)
- PLOD2 (PMID 15997088)

Isoniazid results in increased secretion of protein:
- CXCL10, IFNG, IL10, IL12A, IL12B, IL17A, IL1A, IL1B, IL6, TNF (PMID 28444390)

Isoniazid results in decreased activity of protein:
- CAT, G6PD (PMID 20433247)
- CYP2C8 (PMID 15304522)
- CYP2E1 (PMID 39047805)
- CYP3A4 (PMID 15005856)

Isoniazid affects the expression of mRNA:
- G6PD, SLC25A1, SOD2 (PMID 40015660)
- TMPRSS2 (PMID 32808185)

Isoniazid affects the expression of protein:
- BAX (PMID 20433247)
- PLOD2 (PMID 40015660)

Isoniazid results in increased activity of protein:
- CASP3, CASP9 (PMID 20433247)

Isoniazid results in increased cleavage of protein:
- CASP3 (PMID 28556920)
- CASP9 (PMID 31332904)

Isoniazid results in decreased phosphorylation of protein:
- MAPK1, MAPK3 (PMID 31332904)

Isoniazid binds to protein:
- ALB (PMID 25489718)

Isoniazid results in increased phosphorylation of protein:
- EIF2S1 (PMID 40015660)

Isoniazid affects the localization of protein:
- NFE2L2 (PMID 40015660)

Interactions in context:
- [Isoniazid co-treated with Rifampin co-treated with Pyrazinamide co-treated with Ethambutol] affects the expression of ABCB11 protein (PMID 35835356)
- Quercetin inhibits the reaction [Isoniazid results in increased expression of BAX protein] (PMID 31332904)
- Quercetin inhibits the reaction [Isoniazid results in decreased expression of BCL2 protein] (PMID 31332904)
- acadesine promotes the reaction [Isoniazid results in increased cleavage of CASP3 protein] (PMID 28556920)
- Quercetin inhibits the reaction [Isoniazid results in increased cleavage of CASP3 protein] (PMID 31332904)
- Quercetin inhibits the reaction [Isoniazid results in increased cleavage of CASP9 protein] (PMID 31332904)
- acadesine inhibits the reaction [Isoniazid results in decreased expression of COX4 protein] (PMID 28556920)
- [Isoniazid co-treated with lipopolysaccharide, E. coli O26-B6] results in decreased expression of CXCL8 mRNA (PMID 29594315)
- Torsemide inhibits the reaction [Isoniazid results in decreased activity of CYP2C8 protein] (PMID 15304522)
- CYP2E1 gene polymorphism affects the susceptibility to Isoniazid (PMID 12668988)
- CYP2E1 gene SNP affects the susceptibility to Isoniazid (PMID 20485159)
- CYP2E1 protein results in increased metabolism of Isoniazid (PMID 17950035)
- CYP2E1 protein results in increased susceptibility to Isoniazid (PMID 28762043)
- GSTM1 protein inhibits the reaction [CYP2E1 protein results in increased susceptibility to Isoniazid] (PMID 28762043)
- NADP promotes the reaction [Isoniazid results in decreased activity of CYP2E1 protein] (PMID 39047805)
- CYP3A4 protein results in increased susceptibility to Isoniazid (PMID 21540358)
- [Isoniazid co-treated with Rifampin co-treated with Pyrazinamide co-treated with Ethambutol] results in increased expression of CYP7A1 protein (PMID 35835356)
- [Isoniazid co-treated with Vitamin B 6] results in increased expression of CYP7A1 mRNA (PMID 32673658)
- EPX protein results in increased oxidation of Isoniazid (PMID 30922765)
- [EPX protein results in increased oxidation of Isoniazid] which results in increased chemical synthesis of isonicotinyl-NAD (PMID 30922765)
- Quercetin inhibits the reaction [Isoniazid results in increased expression of GPT protein] (PMID 31332904)
- GSTM1 protein results in decreased susceptibility to Isoniazid (PMID 28762043)
- GSTT1 gene polymorphism affects the susceptibility to [Isoniazid co-treated with Rifampin] (PMID 20485159)
- GSTT1 gene polymorphism results in increased susceptibility to [Isoniazid co-treated with Rifampin co-treated with Pyrazinamide] (PMID 18397238)
- 4-phenylbutyric acid inhibits the reaction [Isoniazid results in increased expression of HMOX1 mRNA] (PMID 40015660)
- NFE2L2 protein affects the reaction [Isoniazid results in increased expression of HMOX1 mRNA] (PMID 40015660)
- salubrinal inhibits the reaction [Isoniazid results in increased expression of HMOX1 mRNA] (PMID 40015660)
- Taurodeoxycholic Acid inhibits the reaction [Isoniazid results in increased expression of HMOX1 mRNA] (PMID 40015660)
- [Isoniazid co-treated with Ionomycin co-treated with Tetradecanoylphorbol Acetate] results in decreased expression of IL2 mRNA (PMID 29594315)
- 6-chloro-2,3,4,9-tetrahydro-1H-carbazole-1-carboxamide inhibits the reaction [Quercetin inhibits the reaction [Isoniazid results in decreased phosphorylation of MAPK1 protein]] (PMID 31332904)
- Quercetin inhibits the reaction [Isoniazid results in decreased phosphorylation of MAPK1 protein] (PMID 31332904)
- 6-chloro-2,3,4,9-tetrahydro-1H-carbazole-1-carboxamide inhibits the reaction [Quercetin inhibits the reaction [Isoniazid results in decreased phosphorylation of MAPK3 protein]] (PMID 31332904)
- Quercetin inhibits the reaction [Isoniazid results in decreased phosphorylation of MAPK3 protein] (PMID 31332904)
- MPO protein results in increased oxidation of Isoniazid (PMID 26867495)
- [MPO protein results in increased oxidation of Isoniazid] which results in increased chemical synthesis of Free Radicals (PMID 26867495)
- [[MPO protein results in increased oxidation of Isoniazid] which results in increased chemical synthesis of Free Radicals] which results in increased chemical synthesis of isonicotinyl-NAD (PMID 26867495)
- [MPO protein results in increased oxidation of Isoniazid] which results in increased chemical synthesis of isonicotinyl-NAD (PMID 26867495)
- NAT2 gene polymorphism affects the susceptibility to Isoniazid (PMID 11379777, 11915035, 15618686)
- NAT2 gene polymorphism results in decreased acetylation of Isoniazid (PMID 18544910)
- [NAT2 gene polymorphism results in decreased acetylation of Isoniazid] which results in decreased abundance of acetylisoniazid (PMID 18544910)
- [NAT2 gene polymorphism results in decreased metabolism of Isoniazid] which results in increased abundance of hydrazine (PMID 18544910)
- NAT2 gene SNP affects the susceptibility to Isoniazid (PMID 25794903)
- NAT2 protein affects the metabolism of Isoniazid (PMID 15627487)
- NAT2 protein polymorphism affects the acetylation of Isoniazid (PMID 36040704)
- NAT2 protein polymorphism affects the metabolism of Isoniazid (PMID 15546075, 15908628)
- NAT2 protein polymorphism results in increased acetylation of Isoniazid (PMID 17973219)
- NAT2 protein results in increased acetylation of Isoniazid (PMID 11379777, 15565348, 15627487)
- NAT2 protein results in increased metabolism of Isoniazid (PMID 16531626, 16847467, 17509624)
- NFE2L2 protein affects the susceptibility to Isoniazid (PMID 40015660)
- [Isoniazid co-treated with Vitamin B 6] results in decreased expression of NR0B2 mRNA (PMID 32673658)
- [Isoniazid co-treated with Rifampin co-treated with Pyrazinamide co-treated with Ethambutol] affects the expression of NR1H4 (PMID 35835356)
- [Isoniazid co-treated with Vitamin B 6] results in decreased expression of NR1H4 mRNA (PMID 32673658)
- acadesine inhibits the reaction [Isoniazid results in decreased expression of NRF1 protein] (PMID 28556920)
- acadesine inhibits the reaction [Isoniazid results in decreased expression of PPARGC1A protein] (PMID 28556920)
- acadesine inhibits the reaction [Isoniazid results in decreased expression of SIRT1 protein] (PMID 28556920)
- Quercetin inhibits the reaction [Isoniazid results in decreased expression of SIRT1 protein] (PMID 31332904)
- [Isoniazid co-treated with Rifampin co-treated with Pyrazinamide co-treated with Ethambutol] results in increased expression of SLC10A1 (PMID 35835356)

Effects on cell and tissue processes:
- [Pyrazinamide co-treated with Rifampin co-treated with Isoniazid co-treated with Ethambutol] results in increased activation of immune response, in Blood, Leukocytes, Mononuclear (PMID 27933861)
- [[Pyrazinamide co-treated with Rifampin co-treated with Isoniazid co-treated with Ethambutol] results in increased activation of immune response] promotes the reaction [Ethambutol results in increased positive regulation of activated T cell proliferation], in T-Lymphocytes (PMID 27933861)
- [[Pyrazinamide co-treated with Rifampin co-treated with Isoniazid co-treated with Ethambutol] results in increased activation of immune response] promotes the reaction [Ethambutol results in increased secretion of GZMB protein], in T-Lymphocytes (PMID 27933861)
- [[Pyrazinamide co-treated with Rifampin co-treated with Isoniazid co-treated with Ethambutol] results in increased activation of immune response] promotes the reaction [Ethambutol results in increased secretion of IFNG protein], in T-Lymphocytes (PMID 27933861)
- [[Pyrazinamide co-treated with Rifampin co-treated with Isoniazid co-treated with Ethambutol] results in increased activation of immune response] promotes the reaction [Ethambutol results in increased secretion of IL13 protein], in T-Lymphocytes (PMID 27933861)
- [[Pyrazinamide co-treated with Rifampin co-treated with Isoniazid co-treated with Ethambutol] results in increased activation of immune response] promotes the reaction [Rifampin results in increased positive regulation of activated T cell proliferation], in T-Lymphocytes (PMID 27933861)
- [[Pyrazinamide co-treated with Rifampin co-treated with Isoniazid co-treated with Ethambutol] results in increased activation of immune response] promotes the reaction [Rifampin results in increased secretion of GZMB protein], in T-Lymphocytes (PMID 27933861)
- [[Pyrazinamide co-treated with Rifampin co-treated with Isoniazid co-treated with Ethambutol] results in increased activation of immune response] promotes the reaction [Rifampin results in increased secretion of IFNG protein], in T-Lymphocytes (PMID 27933861)
- [[Pyrazinamide co-treated with Rifampin co-treated with Isoniazid co-treated with Ethambutol] results in increased activation of immune response] promotes the reaction [Rifampin results in increased secretion of IL13 protein], in T-Lymphocytes (PMID 27933861)
- [[Pyrazinamide co-treated with Rifampin co-treated with Isoniazid co-treated with Ethambutol] results in increased activation of immune response] which results in increased positive regulation of CD4-positive, alpha-beta T cell differentiation, in Blood, Leukocytes, Mononuclear (PMID 27933861)
- [[Pyrazinamide co-treated with Rifampin co-treated with Isoniazid co-treated with Ethambutol] results in increased activation of immune response] which results in increased positive regulation of CD8-positive, alpha-beta T cell differentiation, in Blood, Leukocytes, Mononuclear (PMID 27933861)
- Isoniazid affects adenine metabolic process, in Hep G2 Cells (PMID 40015660)
- [Isoniazid affects adenine metabolic process] which results in increased abundance of Adenine, in Hep G2 Cells (PMID 40015660)
- Isoniazid affects amine metabolic process, in Hep G2 Cells (PMID 40015660)
- [Isoniazid affects amine metabolic process] which results in decreased abundance of Spermidine, in Hep G2 Cells (PMID 40015660)
- [Isoniazid affects amine metabolic process] which results in increased abundance of 2-aminophenol, in Hep G2 Cells (PMID 40015660)
- Isoniazid affects amino acid metabolic process, in Hep G2 Cells (PMID 40015660)
- [Isoniazid affects amino acid metabolic process] which results in decreased abundance of Aspartic Acid, in Hep G2 Cells (PMID 40015660)
- [Isoniazid affects amino acid metabolic process] which results in decreased abundance of Glutamine, in Hep G2 Cells (PMID 40015660)
- [Isoniazid affects amino acid metabolic process] which results in decreased abundance of N-Methylaspartate, in Hep G2 Cells (PMID 40015660)
- Isoniazid results in increased antibiotic metabolic process, in Hepatocytes, Cell Line, Tumor (PMID 32673658)
- [Isoniazid results in increased antibiotic metabolic process] which results in increased uptake of and results in increased metabolism of Isoniazid, in Hepatocytes, Cell Line, Tumor (PMID 32673658)
- Isoniazid results in increased apoptotic DNA fragmentation, in Hep G2 Cells (PMID 17519118)
- 6-chloro-2,3,4,9-tetrahydro-1H-carbazole-1-carboxamide inhibits the reaction [Quercetin inhibits the reaction [Isoniazid results in increased apoptotic process]], in Hep G2 Cells (PMID 31332904)
- Isoniazid results in increased apoptotic process, in Hep G2 Cells (PMID 17519118, 31332904)
- Quercetin inhibits the reaction [Isoniazid results in increased apoptotic process], in Hep G2 Cells (PMID 31332904)
- Isoniazid results in decreased ATP biosynthetic process, in Hep G2 Cells (PMID 29407385)
- Isoniazid results in decreased ATP biosynthetic process, in Hep G2 Cells, Intracellular Space (PMID 28556920)
- Isoniazid affects ATP metabolic process, in Hep G2 Cells, Mitochondria (PMID 40015660)
- [Isoniazid affects ATP metabolic process] which results in decreased abundance of Adenosine Triphosphate, in Hep G2 Cells, Mitochondria (PMID 40015660)
- Isoniazid affects calcium ion homeostasis, in Hepatocytes, Cells, Cultured (PMID 30426164)
- Isoniazid affects carboxylic acid metabolic process, in Hep G2 Cells (PMID 40015660)
- [Isoniazid affects carboxylic acid metabolic process] which results in decreased abundance of Isocitrates, in Hep G2 Cells (PMID 40015660)
- [Isoniazid affects carboxylic acid metabolic process] which results in decreased abundance of Malates, in Hep G2 Cells (PMID 40015660)
- [Isoniazid affects carboxylic acid metabolic process] which results in increased abundance of Urocanic Acid, in Hep G2 Cells (PMID 40015660)
- Isoniazid affects carnitine metabolic process, in Hep G2 Cells (PMID 40015660)
- [Isoniazid affects carnitine metabolic process] which results in decreased abundance of Carnitine, in Hep G2 Cells (PMID 40015660)
- Isoniazid affects cell growth, in Hepatocytes, Cells, Cultured (PMID 30426164)
- Isoniazid affects cellular calcium ion homeostasis, in Hep G2 Cells (PMID 40015660)
- [Isoniazid affects cellular calcium ion homeostasis] which affects the localization of Calcium, in Hep G2 Cells (PMID 40015660)
- 6-chloro-2,3,4,9-tetrahydro-1H-carbazole-1-carboxamide inhibits the reaction [Quercetin inhibits the reaction [Isoniazid results in decreased cellular metabolic process]], in Hep G2 Cells (PMID 31332904)
